Curated chemical-gene interactions, Comparative Toxicogenomics Database (part 29 of 31)
Organism: Homo sapiens

- [INS protein co-treated with Dexamethasone co-treated with 1-Methyl-3-isobutylxanthine co-treated with the compound co-treated with bisphenol S] results in increased expression of RNF130 mRNA (PMID 28628672)
- [INS protein co-treated with Dexamethasone co-treated with 1-Methyl-3-isobutylxanthine co-treated with the compound co-treated with bisphenol S] results in increased expression of RNLS mRNA (PMID 28628672)
- [INS protein co-treated with Dexamethasone co-treated with 1-Methyl-3-isobutylxanthine co-treated with the compound co-treated with bisphenol S] results in increased expression of ROR1 mRNA (PMID 28628672)
- [INS protein co-treated with Dexamethasone co-treated with 1-Methyl-3-isobutylxanthine co-treated with the compound co-treated with bisphenol S] results in increased expression of RPF2 mRNA (PMID 28628672)
- [INS protein co-treated with Dexamethasone co-treated with 1-Methyl-3-isobutylxanthine co-treated with the compound co-treated with bisphenol S] results in increased expression of RPS6KA4 mRNA (PMID 28628672)
- [INS protein co-treated with Dexamethasone co-treated with 1-Methyl-3-isobutylxanthine co-treated with the compound co-treated with bisphenol S] results in increased expression of RSL24D1 mRNA (PMID 28628672)
- [INS protein co-treated with Dexamethasone co-treated with 1-Methyl-3-isobutylxanthine co-treated with the compound co-treated with bisphenol S] results in increased expression of RWDD3 mRNA (PMID 28628672)
- [INS protein co-treated with Dexamethasone co-treated with 1-Methyl-3-isobutylxanthine co-treated with the compound co-treated with bisphenol S] results in increased expression of SAMD9 mRNA (PMID 28628672)
- [INS protein co-treated with Dexamethasone co-treated with 1-Methyl-3-isobutylxanthine co-treated with the compound co-treated with bisphenol S] results in increased expression of SCGN mRNA (PMID 28628672)
- [INS protein co-treated with Dexamethasone co-treated with 1-Methyl-3-isobutylxanthine co-treated with the compound co-treated with bisphenol S] results in increased expression of SDC4 mRNA (PMID 28628672)
- [INS protein co-treated with Dexamethasone co-treated with 1-Methyl-3-isobutylxanthine co-treated with the compound co-treated with bisphenol S] results in increased expression of SDF2L1 mRNA (PMID 28628672)
- [INS protein co-treated with Dexamethasone co-treated with 1-Methyl-3-isobutylxanthine co-treated with the compound co-treated with bisphenol S] results in increased expression of SEC11C mRNA (PMID 28628672)
- [INS protein co-treated with Dexamethasone co-treated with 1-Methyl-3-isobutylxanthine co-treated with the compound co-treated with bisphenol S] results in increased expression of SEMA4F mRNA (PMID 28628672)
- [INS protein co-treated with Dexamethasone co-treated with 1-Methyl-3-isobutylxanthine co-treated with the compound co-treated with bisphenol S] results in increased expression of SERPINA3 mRNA (PMID 28628672)
- [INS protein co-treated with Dexamethasone co-treated with 1-Methyl-3-isobutylxanthine co-treated with the compound co-treated with bisphenol S] results in increased expression of SKA2 mRNA (PMID 28628672)
- [INS protein co-treated with Dexamethasone co-treated with 1-Methyl-3-isobutylxanthine co-treated with the compound co-treated with bisphenol S] results in increased expression of SLC25A1 mRNA (PMID 28628672)
- [INS protein co-treated with Dexamethasone co-treated with 1-Methyl-3-isobutylxanthine co-treated with the compound co-treated with bisphenol S] results in increased expression of SLC27A3 mRNA (PMID 28628672)
- [INS protein co-treated with Dexamethasone co-treated with 1-Methyl-3-isobutylxanthine co-treated with the compound co-treated with bisphenol S] results in increased expression of SLC29A3 mRNA (PMID 28628672)
- [INS protein co-treated with Dexamethasone co-treated with 1-Methyl-3-isobutylxanthine co-treated with the compound co-treated with bisphenol S] results in increased expression of SLC2A14 mRNA (PMID 28628672)
- [INS protein co-treated with Dexamethasone co-treated with 1-Methyl-3-isobutylxanthine co-treated with the compound co-treated with bisphenol S] results in increased expression of SLC41A3 mRNA (PMID 28628672)
- [INS protein co-treated with Dexamethasone co-treated with 1-Methyl-3-isobutylxanthine co-treated with the compound co-treated with bisphenol S] results in increased expression of SLC66A3 mRNA (PMID 28628672)
- [INS protein co-treated with Dexamethasone co-treated with 1-Methyl-3-isobutylxanthine co-treated with the compound co-treated with bisphenol S] results in increased expression of SMAD1 mRNA (PMID 28628672)
- [INS protein co-treated with Dexamethasone co-treated with 1-Methyl-3-isobutylxanthine co-treated with the compound co-treated with bisphenol S] results in increased expression of SMARCA2 mRNA (PMID 28628672)
- [INS protein co-treated with Dexamethasone co-treated with 1-Methyl-3-isobutylxanthine co-treated with the compound co-treated with bisphenol S] results in increased expression of SMIM7 mRNA (PMID 28628672)
- [INS protein co-treated with Dexamethasone co-treated with 1-Methyl-3-isobutylxanthine co-treated with the compound co-treated with bisphenol S] results in increased expression of SMOC2 mRNA (PMID 28628672)
- [INS protein co-treated with Dexamethasone co-treated with 1-Methyl-3-isobutylxanthine co-treated with the compound co-treated with bisphenol S] results in increased expression of SNAPC5 mRNA (PMID 28628672)
- [INS protein co-treated with Dexamethasone co-treated with 1-Methyl-3-isobutylxanthine co-treated with the compound co-treated with bisphenol S] results in increased expression of SNRNP40 mRNA (PMID 28628672)
- [INS protein co-treated with Dexamethasone co-treated with 1-Methyl-3-isobutylxanthine co-treated with the compound co-treated with bisphenol S] results in increased expression of SNRPE mRNA (PMID 28628672)
- [INS protein co-treated with Dexamethasone co-treated with 1-Methyl-3-isobutylxanthine co-treated with the compound co-treated with bisphenol S] results in increased expression of SNRPG mRNA (PMID 28628672)
- [INS protein co-treated with Dexamethasone co-treated with 1-Methyl-3-isobutylxanthine co-treated with the compound co-treated with bisphenol S] results in increased expression of SNRPGP10 mRNA (PMID 28628672)
- [INS protein co-treated with Dexamethasone co-treated with 1-Methyl-3-isobutylxanthine co-treated with the compound co-treated with bisphenol S] results in increased expression of SNX2 mRNA (PMID 28628672)
- [INS protein co-treated with Dexamethasone co-treated with 1-Methyl-3-isobutylxanthine co-treated with the compound co-treated with bisphenol S] results in increased expression of SOX4 mRNA (PMID 28628672)
- [INS protein co-treated with Dexamethasone co-treated with 1-Methyl-3-isobutylxanthine co-treated with the compound co-treated with bisphenol S] results in increased expression of SPAG4 mRNA (PMID 28628672)
- [INS protein co-treated with Dexamethasone co-treated with 1-Methyl-3-isobutylxanthine co-treated with the compound co-treated with bisphenol S] results in increased expression of SPMIP6 mRNA (PMID 28628672)
- [INS protein co-treated with Dexamethasone co-treated with 1-Methyl-3-isobutylxanthine co-treated with the compound co-treated with bisphenol S] results in increased expression of SPRY1 mRNA (PMID 28628672)
- [INS protein co-treated with Dexamethasone co-treated with 1-Methyl-3-isobutylxanthine co-treated with the compound co-treated with bisphenol S] results in increased expression of SQLE mRNA (PMID 28628672)
- [INS protein co-treated with Dexamethasone co-treated with 1-Methyl-3-isobutylxanthine co-treated with the compound co-treated with bisphenol S] results in increased expression of SQSTM1 mRNA (PMID 28628672)
- [INS protein co-treated with Dexamethasone co-treated with 1-Methyl-3-isobutylxanthine co-treated with the compound co-treated with bisphenol S] results in increased expression of SSBP3 mRNA (PMID 28628672)
- [INS protein co-treated with Dexamethasone co-treated with 1-Methyl-3-isobutylxanthine co-treated with the compound co-treated with bisphenol S] results in increased expression of SSPN mRNA (PMID 28628672)
- [INS protein co-treated with Dexamethasone co-treated with 1-Methyl-3-isobutylxanthine co-treated with the compound co-treated with bisphenol S] results in increased expression of ST20-AS1 mRNA (PMID 28628672)
- [INS protein co-treated with Dexamethasone co-treated with 1-Methyl-3-isobutylxanthine co-treated with the compound co-treated with bisphenol S] results in increased expression of STARD5 mRNA (PMID 28628672)
- [INS protein co-treated with Dexamethasone co-treated with 1-Methyl-3-isobutylxanthine co-treated with the compound co-treated with bisphenol S] results in increased expression of STAU2 mRNA (PMID 28628672)
- [INS protein co-treated with Dexamethasone co-treated with 1-Methyl-3-isobutylxanthine co-treated with the compound co-treated with bisphenol S] results in increased expression of STEEP1 mRNA (PMID 28628672)
- [INS protein co-treated with Dexamethasone co-treated with 1-Methyl-3-isobutylxanthine co-treated with the compound co-treated with bisphenol S] results in increased expression of STX8 mRNA (PMID 28628672)
- [INS protein co-treated with Dexamethasone co-treated with 1-Methyl-3-isobutylxanthine co-treated with the compound co-treated with bisphenol S] results in increased expression of SUB1 mRNA (PMID 28628672)
- [INS protein co-treated with Dexamethasone co-treated with 1-Methyl-3-isobutylxanthine co-treated with the compound co-treated with bisphenol S] results in increased expression of SUMO1P3 mRNA (PMID 28628672)
- [INS protein co-treated with Dexamethasone co-treated with 1-Methyl-3-isobutylxanthine co-treated with the compound co-treated with bisphenol S] results in increased expression of SYCP1 mRNA (PMID 28628672)
- [INS protein co-treated with Dexamethasone co-treated with 1-Methyl-3-isobutylxanthine co-treated with the compound co-treated with bisphenol S] results in increased expression of SYNM mRNA (PMID 28628672)
- [INS protein co-treated with Dexamethasone co-treated with 1-Methyl-3-isobutylxanthine co-treated with the compound co-treated with bisphenol S] results in increased expression of TAF11 mRNA (PMID 28628672)
- [INS protein co-treated with Dexamethasone co-treated with 1-Methyl-3-isobutylxanthine co-treated with the compound co-treated with bisphenol S] results in increased expression of TAF13 mRNA (PMID 28628672)
- [INS protein co-treated with Dexamethasone co-treated with 1-Methyl-3-isobutylxanthine co-treated with the compound co-treated with bisphenol S] results in increased expression of TAOK2 mRNA (PMID 28628672)
- [INS protein co-treated with Dexamethasone co-treated with 1-Methyl-3-isobutylxanthine co-treated with the compound co-treated with bisphenol S] results in increased expression of TBC1D9 mRNA (PMID 28628672)
- [INS protein co-treated with Dexamethasone co-treated with 1-Methyl-3-isobutylxanthine co-treated with the compound co-treated with bisphenol S] results in increased expression of TFCP2 mRNA (PMID 28628672)
- [INS protein co-treated with Dexamethasone co-treated with 1-Methyl-3-isobutylxanthine co-treated with the compound co-treated with bisphenol S] results in increased expression of THAP3 mRNA (PMID 28628672)
- [INS protein co-treated with Dexamethasone co-treated with 1-Methyl-3-isobutylxanthine co-treated with the compound co-treated with bisphenol S] results in increased expression of THOC7 mRNA (PMID 28628672)
- [INS protein co-treated with Dexamethasone co-treated with 1-Methyl-3-isobutylxanthine co-treated with the compound co-treated with bisphenol S] results in increased expression of THRA mRNA (PMID 28628672)
- [INS protein co-treated with Dexamethasone co-treated with 1-Methyl-3-isobutylxanthine co-treated with the compound co-treated with bisphenol S] results in increased expression of TIGD2 mRNA (PMID 28628672)
- [INS protein co-treated with Dexamethasone co-treated with 1-Methyl-3-isobutylxanthine co-treated with the compound co-treated with bisphenol S] results in increased expression of TIMM22 mRNA (PMID 28628672)
- [INS protein co-treated with Dexamethasone co-treated with 1-Methyl-3-isobutylxanthine co-treated with the compound co-treated with bisphenol S] results in increased expression of TLR3 mRNA (PMID 28628672)
- [INS protein co-treated with Dexamethasone co-treated with 1-Methyl-3-isobutylxanthine co-treated with the compound co-treated with bisphenol S] results in increased expression of TMED10 mRNA (PMID 28628672)
- [INS protein co-treated with Dexamethasone co-treated with 1-Methyl-3-isobutylxanthine co-treated with the compound co-treated with bisphenol S] results in increased expression of TMEM179B mRNA (PMID 28628672)
- [INS protein co-treated with Dexamethasone co-treated with 1-Methyl-3-isobutylxanthine co-treated with the compound co-treated with bisphenol S] results in increased expression of TMEM242 mRNA (PMID 28628672)
- [INS protein co-treated with Dexamethasone co-treated with 1-Methyl-3-isobutylxanthine co-treated with the compound co-treated with bisphenol S] results in increased expression of TMEM258 mRNA (PMID 28628672)
- [INS protein co-treated with Dexamethasone co-treated with 1-Methyl-3-isobutylxanthine co-treated with the compound co-treated with bisphenol S] results in increased expression of TMEM30B mRNA (PMID 28628672)
- [INS protein co-treated with Dexamethasone co-treated with 1-Methyl-3-isobutylxanthine co-treated with the compound co-treated with bisphenol S] results in increased expression of TMEM41B mRNA (PMID 28628672)
- [INS protein co-treated with Dexamethasone co-treated with 1-Methyl-3-isobutylxanthine co-treated with the compound co-treated with bisphenol S] results in increased expression of TMEM97 mRNA (PMID 28628672)
- [INS protein co-treated with Dexamethasone co-treated with 1-Methyl-3-isobutylxanthine co-treated with the compound co-treated with bisphenol S] results in increased expression of TNFSF12 mRNA (PMID 28628672)
- [INS protein co-treated with Dexamethasone co-treated with 1-Methyl-3-isobutylxanthine co-treated with the compound co-treated with bisphenol S] results in increased expression of TP53BP2 mRNA (PMID 28628672)
- [INS protein co-treated with Dexamethasone co-treated with 1-Methyl-3-isobutylxanthine co-treated with the compound co-treated with bisphenol S] results in increased expression of TPP1 mRNA (PMID 28628672)
- [INS protein co-treated with Dexamethasone co-treated with 1-Methyl-3-isobutylxanthine co-treated with the compound co-treated with bisphenol S] results in increased expression of TRAPPC2 mRNA (PMID 28628672)
- [INS protein co-treated with Dexamethasone co-treated with 1-Methyl-3-isobutylxanthine co-treated with the compound co-treated with bisphenol S] results in increased expression of TRAPPC6A mRNA (PMID 28628672)
- [INS protein co-treated with Dexamethasone co-treated with 1-Methyl-3-isobutylxanthine co-treated with the compound co-treated with bisphenol S] results in increased expression of TRIM4 mRNA (PMID 28628672)
- [INS protein co-treated with Dexamethasone co-treated with 1-Methyl-3-isobutylxanthine co-treated with the compound co-treated with bisphenol S] results in increased expression of TRPV4 mRNA (PMID 28628672)
- [INS protein co-treated with Dexamethasone co-treated with 1-Methyl-3-isobutylxanthine co-treated with the compound co-treated with bisphenol S] results in increased expression of TSTD2 mRNA (PMID 28628672)
- [INS protein co-treated with Dexamethasone co-treated with 1-Methyl-3-isobutylxanthine co-treated with the compound co-treated with bisphenol S] results in increased expression of TTI1 mRNA (PMID 28628672)
- [INS protein co-treated with Dexamethasone co-treated with 1-Methyl-3-isobutylxanthine co-treated with the compound co-treated with bisphenol S] results in increased expression of TYW2 mRNA (PMID 28628672)
- [INS protein co-treated with Dexamethasone co-treated with 1-Methyl-3-isobutylxanthine co-treated with the compound co-treated with bisphenol S] results in increased expression of U2AF1L4 mRNA (PMID 28628672)
- [INS protein co-treated with Dexamethasone co-treated with 1-Methyl-3-isobutylxanthine co-treated with the compound co-treated with bisphenol S] results in increased expression of UBE2H mRNA (PMID 28628672)
- [INS protein co-treated with Dexamethasone co-treated with 1-Methyl-3-isobutylxanthine co-treated with the compound co-treated with bisphenol S] results in increased expression of UBE2T mRNA (PMID 28628672)
- [INS protein co-treated with Dexamethasone co-treated with 1-Methyl-3-isobutylxanthine co-treated with the compound co-treated with bisphenol S] results in increased expression of UBE2V1 mRNA (PMID 28628672)
- [INS protein co-treated with Dexamethasone co-treated with 1-Methyl-3-isobutylxanthine co-treated with the compound co-treated with bisphenol S] results in increased expression of UBE2W mRNA (PMID 28628672)
- [INS protein co-treated with Dexamethasone co-treated with 1-Methyl-3-isobutylxanthine co-treated with the compound co-treated with bisphenol S] results in increased expression of UGCG mRNA (PMID 28628672)
- [INS protein co-treated with Dexamethasone co-treated with 1-Methyl-3-isobutylxanthine co-treated with the compound co-treated with bisphenol S] results in increased expression of UNC50 mRNA (PMID 28628672)
- [INS protein co-treated with Dexamethasone co-treated with 1-Methyl-3-isobutylxanthine co-treated with the compound co-treated with bisphenol S] results in increased expression of USP53 mRNA (PMID 28628672)
- [INS protein co-treated with Dexamethasone co-treated with 1-Methyl-3-isobutylxanthine co-treated with the compound co-treated with bisphenol S] results in increased expression of USP7 mRNA (PMID 28628672)
- [INS protein co-treated with Dexamethasone co-treated with 1-Methyl-3-isobutylxanthine co-treated with the compound co-treated with bisphenol S] results in increased expression of UTP11 mRNA (PMID 28628672)
- [INS protein co-treated with Dexamethasone co-treated with 1-Methyl-3-isobutylxanthine co-treated with the compound co-treated with bisphenol S] results in increased expression of VCAM1 mRNA (PMID 28628672)
- [INS protein co-treated with Dexamethasone co-treated with 1-Methyl-3-isobutylxanthine co-treated with the compound co-treated with bisphenol S] results in increased expression of VGLL4 mRNA (PMID 28628672)
- [INS protein co-treated with Dexamethasone co-treated with 1-Methyl-3-isobutylxanthine co-treated with the compound co-treated with bisphenol S] results in increased expression of VMA12 mRNA (PMID 28628672)
- [INS protein co-treated with Dexamethasone co-treated with 1-Methyl-3-isobutylxanthine co-treated with the compound co-treated with bisphenol S] results in increased expression of VPS37A mRNA (PMID 28628672)
- [INS protein co-treated with Dexamethasone co-treated with 1-Methyl-3-isobutylxanthine co-treated with the compound co-treated with bisphenol S] results in increased expression of WDR54 mRNA (PMID 28628672)
- [INS protein co-treated with Dexamethasone co-treated with 1-Methyl-3-isobutylxanthine co-treated with the compound co-treated with bisphenol S] results in increased expression of WHAMM mRNA (PMID 28628672)
- [INS protein co-treated with Dexamethasone co-treated with 1-Methyl-3-isobutylxanthine co-treated with the compound co-treated with bisphenol S] results in increased expression of WSB2 mRNA (PMID 28628672)
- [INS protein co-treated with Dexamethasone co-treated with 1-Methyl-3-isobutylxanthine co-treated with the compound co-treated with bisphenol S] results in increased expression of XPA mRNA (PMID 28628672)
- [INS protein co-treated with Dexamethasone co-treated with 1-Methyl-3-isobutylxanthine co-treated with the compound co-treated with bisphenol S] results in increased expression of ZDHHC1 mRNA (PMID 28628672)
- [INS protein co-treated with Dexamethasone co-treated with 1-Methyl-3-isobutylxanthine co-treated with the compound co-treated with bisphenol S] results in increased expression of ZFAND2A mRNA (PMID 28628672)
- [INS protein co-treated with Dexamethasone co-treated with 1-Methyl-3-isobutylxanthine co-treated with the compound co-treated with bisphenol S] results in increased expression of ZFAND5 mRNA (PMID 28628672)
- [INS protein co-treated with Dexamethasone co-treated with 1-Methyl-3-isobutylxanthine co-treated with the compound co-treated with bisphenol S] results in increased expression of ZFP36L2 mRNA (PMID 28628672)
- [INS protein co-treated with Dexamethasone co-treated with 1-Methyl-3-isobutylxanthine co-treated with the compound co-treated with bisphenol S] results in increased expression of ZFYVE1 mRNA (PMID 28628672)
- [INS protein co-treated with Dexamethasone co-treated with 1-Methyl-3-isobutylxanthine co-treated with the compound co-treated with bisphenol S] results in increased expression of ZNF17 mRNA (PMID 28628672)
- [INS protein co-treated with Dexamethasone co-treated with 1-Methyl-3-isobutylxanthine co-treated with the compound co-treated with bisphenol S] results in increased expression of ZNF232 mRNA (PMID 28628672)
- [INS protein co-treated with Dexamethasone co-treated with 1-Methyl-3-isobutylxanthine co-treated with the compound co-treated with bisphenol S] results in increased expression of ZNF248 mRNA (PMID 28628672)
- [INS protein co-treated with Dexamethasone co-treated with 1-Methyl-3-isobutylxanthine co-treated with the compound co-treated with bisphenol S] results in increased expression of ZNF287 mRNA (PMID 28628672)
- [INS protein co-treated with Dexamethasone co-treated with 1-Methyl-3-isobutylxanthine co-treated with the compound co-treated with bisphenol S] results in increased expression of ZNF2 mRNA (PMID 28628672)
- [INS protein co-treated with Dexamethasone co-treated with 1-Methyl-3-isobutylxanthine co-treated with the compound co-treated with bisphenol S] results in increased expression of ZNF397 mRNA (PMID 28628672)
- [INS protein co-treated with Dexamethasone co-treated with 1-Methyl-3-isobutylxanthine co-treated with the compound co-treated with bisphenol S] results in increased expression of ZNF436-AS1 mRNA (PMID 28628672)
- [INS protein co-treated with Dexamethasone co-treated with 1-Methyl-3-isobutylxanthine co-treated with the compound co-treated with bisphenol S] results in increased expression of ZNF439 mRNA (PMID 28628672)
- [INS protein co-treated with Dexamethasone co-treated with 1-Methyl-3-isobutylxanthine co-treated with the compound co-treated with bisphenol S] results in increased expression of ZNF473 mRNA (PMID 28628672)
- [INS protein co-treated with Dexamethasone co-treated with 1-Methyl-3-isobutylxanthine co-treated with the compound co-treated with bisphenol S] results in increased expression of ZNF532 mRNA (PMID 28628672)
- [INS protein co-treated with Dexamethasone co-treated with 1-Methyl-3-isobutylxanthine co-treated with the compound co-treated with bisphenol S] results in increased expression of ZNF572 mRNA (PMID 28628672)
- [INS protein co-treated with Dexamethasone co-treated with 1-Methyl-3-isobutylxanthine co-treated with the compound co-treated with bisphenol S] results in increased expression of ZNF57 mRNA (PMID 28628672)
- [INS protein co-treated with Dexamethasone co-treated with 1-Methyl-3-isobutylxanthine co-treated with the compound co-treated with bisphenol S] results in increased expression of ZNF624 mRNA (PMID 28628672)
- [INS protein co-treated with Dexamethasone co-treated with 1-Methyl-3-isobutylxanthine co-treated with the compound co-treated with bisphenol S] results in increased expression of ZRANB3 mRNA (PMID 28628672)
- [INS protein co-treated with Dexamethasone co-treated with 1-Methyl-3-isobutylxanthine co-treated with the compound co-treated with bisphenol S] results in increased expression of ZSCAN9 mRNA (PMID 28628672)
- [INS protein co-treated with Dexamethasone co-treated with 1-Methyl-3-isobutylxanthine co-treated with the compound co-treated with bisphenol S] results in increased expression of ZUP1 mRNA (PMID 28628672)
- [INS protein co-treated with Dexamethasone co-treated with 1-Methyl-3-isobutylxanthine co-treated with the compound co-treated with bisphenol S] results in increased expression of ZWINT mRNA (PMID 28628672)
- [INS protein co-treated with Dexamethasone co-treated with 1-Methyl-3-isobutylxanthine co-treated with the compound] results in decreased expression of ITGA11 mRNA (PMID 28628672)
- [INS protein co-treated with Dexamethasone co-treated with 1-Methyl-3-isobutylxanthine co-treated with the compound] results in decreased expression of ITPR3 mRNA (PMID 28628672)
- [INS protein co-treated with Dexamethasone co-treated with 1-Methyl-3-isobutylxanthine co-treated with the compound] results in decreased expression of KCNMA1 mRNA (PMID 28628672)
- [INS protein co-treated with Dexamethasone co-treated with 1-Methyl-3-isobutylxanthine co-treated with the compound] results in decreased expression of KIRREL3 mRNA (PMID 28628672)
- [INS protein co-treated with Dexamethasone co-treated with 1-Methyl-3-isobutylxanthine co-treated with the compound] results in decreased expression of KRT18 mRNA (PMID 28628672)
- [INS protein co-treated with Dexamethasone co-treated with 1-Methyl-3-isobutylxanthine co-treated with the compound] results in decreased expression of KRT18P55 mRNA (PMID 28628672)
- [INS protein co-treated with Dexamethasone co-treated with 1-Methyl-3-isobutylxanthine co-treated with the compound] results in decreased expression of KRT19 mRNA (PMID 28628672)
- [INS protein co-treated with Dexamethasone co-treated with 1-Methyl-3-isobutylxanthine co-treated with the compound] results in decreased expression of KRT34 mRNA (PMID 28628672)
- [INS protein co-treated with Dexamethasone co-treated with 1-Methyl-3-isobutylxanthine co-treated with the compound] results in decreased expression of LACC1 mRNA (PMID 28628672)
- [INS protein co-treated with Dexamethasone co-treated with 1-Methyl-3-isobutylxanthine co-treated with the compound] results in decreased expression of LOXL4 mRNA (PMID 28628672)
- [INS protein co-treated with Dexamethasone co-treated with 1-Methyl-3-isobutylxanthine co-treated with the compound] results in decreased expression of LPXN mRNA (PMID 28628672)
- [INS protein co-treated with Dexamethasone co-treated with 1-Methyl-3-isobutylxanthine co-treated with the compound] results in decreased expression of MALL mRNA (PMID 28628672)
- [INS protein co-treated with Dexamethasone co-treated with 1-Methyl-3-isobutylxanthine co-treated with the compound] results in decreased expression of MAPK13 mRNA (PMID 28628672)
- [INS protein co-treated with Dexamethasone co-treated with 1-Methyl-3-isobutylxanthine co-treated with the compound] results in decreased expression of MARCHF4 mRNA (PMID 28628672)
- [INS protein co-treated with Dexamethasone co-treated with 1-Methyl-3-isobutylxanthine co-treated with the compound] results in decreased expression of MEGF6 mRNA (PMID 28628672)
- [INS protein co-treated with Dexamethasone co-treated with 1-Methyl-3-isobutylxanthine co-treated with the compound] results in decreased expression of MEI1 mRNA (PMID 28628672)
- [INS protein co-treated with Dexamethasone co-treated with 1-Methyl-3-isobutylxanthine co-treated with the compound] results in decreased expression of OCIAD2 mRNA (PMID 28628672)
- [INS protein co-treated with Dexamethasone co-treated with 1-Methyl-3-isobutylxanthine co-treated with the compound] results in decreased expression of PEAR1 mRNA (PMID 28628672)
- [INS protein co-treated with Dexamethasone co-treated with 1-Methyl-3-isobutylxanthine co-treated with the compound] results in decreased expression of PLEK2 mRNA (PMID 28628672)
- [INS protein co-treated with Dexamethasone co-treated with 1-Methyl-3-isobutylxanthine co-treated with the compound] results in decreased expression of PODXL mRNA (PMID 28628672)
- [INS protein co-treated with Dexamethasone co-treated with 1-Methyl-3-isobutylxanthine co-treated with the compound] results in decreased expression of PPP1R13L mRNA (PMID 28628672)
- [INS protein co-treated with Dexamethasone co-treated with 1-Methyl-3-isobutylxanthine co-treated with the compound] results in decreased expression of PRPS1L1 mRNA (PMID 28628672)
- [INS protein co-treated with Dexamethasone co-treated with 1-Methyl-3-isobutylxanthine co-treated with the compound] results in decreased expression of PRSS12 mRNA (PMID 28628672)
- [INS protein co-treated with Dexamethasone co-treated with 1-Methyl-3-isobutylxanthine co-treated with the compound] results in decreased expression of PSG8 mRNA (PMID 28628672)
- [INS protein co-treated with Dexamethasone co-treated with 1-Methyl-3-isobutylxanthine co-treated with the compound] results in decreased expression of PTGIR mRNA (PMID 28628672)
- [INS protein co-treated with Dexamethasone co-treated with 1-Methyl-3-isobutylxanthine co-treated with the compound] results in decreased expression of RAB3B mRNA (PMID 28628672)
- [INS protein co-treated with Dexamethasone co-treated with 1-Methyl-3-isobutylxanthine co-treated with the compound] results in decreased expression of RHBDF2 mRNA (PMID 28628672)
- [INS protein co-treated with Dexamethasone co-treated with 1-Methyl-3-isobutylxanthine co-treated with the compound] results in decreased expression of SBSPON mRNA (PMID 28628672)
- [INS protein co-treated with Dexamethasone co-treated with 1-Methyl-3-isobutylxanthine co-treated with the compound] results in decreased expression of SEMA7A mRNA (PMID 28628672)
- [INS protein co-treated with Dexamethasone co-treated with 1-Methyl-3-isobutylxanthine co-treated with the compound] results in decreased expression of SH2D4A mRNA (PMID 28628672)
- [INS protein co-treated with Dexamethasone co-treated with 1-Methyl-3-isobutylxanthine co-treated with the compound] results in decreased expression of SLC7A5 mRNA (PMID 28628672)

Compound: Indomethacin (MeSH D007213)
